Possible Homo sapiens genes, matched automatically to the figure's text: EDNRB, ECE1, EDN1, DLK1

Caption: Big ET-1 is cleaved to ET-1 by endothelin converting enzyme (ECE) in endothelial cells. ET-1 binds its specific receptors ETA and ETB with differential effects. Binding of ET-1 to ETA or ETB on smooth muscle cells leads to vasoconstrictive and proliferative effects. ETB are transiently expressed on endothelial cells after birth; binding of ET-1 to ETB on endothelial cells leads to down regulation of ECE activity and increased production of nitric oxide (NO) and prostacyclin (PGI2) which lead to vasodilation and anti-proliferation. Reproduced from [], with permission.
Paper: Pharmacotherapy of Pulmonary Hypertension. Robin H. Steinhorn. Pediatr Clin North Am. ;59(5):1129-1146. PMC3466474, F2
Pathway figure: Pharmacotherapy of Pulmonary Hypertension
